Possible Homo sapiens genes, matched automatically to the figure's text: SNCA, SNCB, NSF
Possible Mus musculus genes, matched automatically to the figure's text: Snca, Sncb, Nsf

Caption: STRING protein interaction network. Analysis of the signaling pathway altered by the anti-DNM1L Ab injection. Search tool for the retrieval of interacting proteins (STRING) shows the signaling pathways of the most significantly changed proteins using the medium confidence score (0.4). The target protein of the study, DNM1L, was added manually to the network.
Paper: Dynamin-like Protein 1 (DNML1) as a Molecular Target for Antibody-Based Immunotherapy to Treat Glaucoma. Henrik Tonner, et al. Int J Mol Sci. 2022 Nov;23(21):13618. PMC9654827, F8
Pathway figure: Dynamin-like Protein 1 (DNML1) as a Molecular Target for Antibody-Based Immunotherapy to Treat Glaucoma
